Reaction: diphosphate (MNXM11) + Holo-malonate-decarboxylases (MNXM728738) = [an apo malonate decarboxylase acyl-carrier protein] (MNXM16120) + H(+) (MNXM1) + 2'-(5''-triphospho-alpha-D-ribosyl)-3'-dephospho-CoA (MNXM733374)
Mass and charge balanced.
Compounds:
- diphosphate (MNXM11; chebi:33019), HO7P2, charge -3, SMILES [H]OP(=O)([O-])OP(=O)([O-])[O-]
- Holo-malonate-decarboxylases (MNXM728738; seedM:cpd27259), C29H45N8O21P3S*2, charge -2, SMILES [*][NH2+][C@@H](COP(=O)([O-])OC[C@H]1O[C@H](O[C@@H]2[C@H](O)[C@@H](COP(=O)([O-])OP(=O)([O-])OCC(C)(C)[C@@H](O)C(=O)NCCC(=O)NCCS)O[C@H]2N2C=NC3=C(N)N=CN=C32)[C@H](O)[C@@H]1O)C([*])=O
- [an apo malonate decarboxylase acyl-carrier protein] (MNXM16120; metacycM:apo-malonate-decarboxylases), C3H5NO2*2, charge 0, SMILES [*]N[C@@H](CO)C([*])=O
- H(+) (MNXM1; mnx:PROTON), H, charge 1, SMILES [H+]
- 2'-(5''-triphospho-alpha-D-ribosyl)-3'-dephospho-CoA (MNXM733374; chebi:61378), C26H40N7O26P5S, charge -6, SMILES CC(C)(COP(=O)([O-])OP(=O)([O-])OC[C@H]1O[C@@H](N2C=NC3=C2N=CN=C3N)[C@H](O[C@H]2O[C@H](COP(=O)([O-])OP(=O)([O-])OP(=O)([O-])[O-])[C@@H](O)[C@H]2O)[C@@H]1O)[C@@H](O)C(=O)NCCC(=O)NCCS

The same reaction in each source database:
- ModelSEED: 2'-(5''-triphosphoribosyl)-3'-dephospho-CoA + apo-malonate-decarboxylases = PPi + H+ + Holo-malonate-decarboxylases

Names: malonate decarboxylase holo-[acyl-carrier protein] synthase; 2'-(5''-triphosphoribosyl)-3'-dephospho-CoA:apo ACP 2'-(5''-triphosphoribosyl)-3'-dephospho-CoA transferase; 2'-(5''-triphosphoribosyl)-3'-dephospho-CoA:apo-malonate-decarboxylase adenylyltransferase; 2'-(5-triphosphoribosyl)-3'-dephospho-CoA:apo-malonate-decarboxylase 2'-(5-phosphoribosyl)-3'-dephospho-CoA-transferase; MdcG; RXN-9101.c; holo ACP synthase (ambiguous); holo-malonate-decarboxylase synthase (incorrect)
EC numbers: 2.7.7.66 (malonate decarboxylase holo-[acyl-carrier protein] synthase)
Source identifiers: ModelSEED rxn25372
MetaNetX MNXR177413
